Curated chemical-gene interactions, Comparative Toxicogenomics Database
Organism: Homo sapiens

Interactions in context:
- the compound inhibits the reaction [IYD protein results in increased metabolism of Monoiodotyrosine] (PMID 33352258)

Compound: isostearic acid (MeSH C040995)
